4-(2-iminoethyl)phenol (cpd32650) in ModelSEED biochemistry

formula C8H10NO, charge 1, mass 136.173; SMILES [NH2+]=CCc1ccc(O)cc1; InChIKey OMVOFIWLPQPOCU-UHFFFAOYSA-O

MetaCyc CPD-16179

Formed in:
- H+ + 4-[(Z)-2-aminoethenyl]phenol => 4-(2-iminoethyl)phenol (rxn47506)
- NH3 + 4-Hydroxyphenylacetaldehyde => H2O + 4-(2-iminoethyl)phenol (rxn48167)